aluminum sulfate
organism not stated, Comparative Toxicogenomics Database, MeSH C041524

Interactions in context:
- aluminum sulfate promotes the reaction [Phosphates affects the folding of APP protein] (PMID 10400240)
- aluminum sulfate promotes the reaction [Phosphates promotes the reaction [APP protein binds to APP protein]] (PMID 10400240)
- IGFBP4 protein results in decreased susceptibility to aluminum sulfate (PMID 7685579)
